RHEA:52856: dimethylglycine dehydrogenase

Enzyme classification: EC 1.5.8.4, dimethylglycine dehydrogenase
Equation: (6S)-5,6,7,8-tetrahydrofolyl-(gamma-L-Glu)(n) + N,N-dimethylglycine + oxidized [electron-transfer flavoprotein] + H(+) = (6R)-5,10-methylenetetrahydrofolyl-(gamma-L-Glu)(n) + sarcosine + reduced [electron-transfer flavoprotein]
Participants:
- (6S)-5,6,7,8-tetrahydrofolyl-(gamma-L-Glu)(n): POLYMER:14738; formula C14H15N6O3(C5H6NO3)n, charge (-1)(-1)n; polymer of CHEBI:141005
- N,N-dimethylglycine [N,N-dimethylglycine zwitterion]: CHEBI:58251; formula C4H9NO2, charge 0; SMILES C[NH+](C)CC(=O)[O-]
- oxidized [electron-transfer flavoprotein]: GENERIC:10685; reactive part FAD (CHEBI:57692)
- H(+) [hydron]: CHEBI:15378; formula H, charge 1; SMILES [H+]
- (6R)-5,10-methylenetetrahydrofolyl-(gamma-L-Glu)(n): POLYMER:13257; formula C15H15N6O3(C5H6NO3)n, charge (-1)(-1)n; polymer of CHEBI:136572
- sarcosine [sarcosine zwitterion]: CHEBI:57433; formula C3H7NO2, charge 0; SMILES C[NH2+]CC(=O)[O-]
- reduced [electron-transfer flavoprotein]: GENERIC:10686; reactive part FADH2 (CHEBI:58307)
Status: approved, chemically balanced.
Gene Ontology function: GO:0047865 dimethylglycine dehydrogenase activity
Cross-references: MetaCyc DIMETHYLGLYCINE-DEHYDROGENASE-RXN; KEGG R01565

Enzymes curated in Swiss-Prot (3 proteins, 3 organisms):
- Homo sapiens (Human): DMGDH, Dimethylglycine dehydrogenase, mitochondrial (Q9UI17; experimental; PMID:27486859)
- Rattus norvegicus (Rat): Dmgdh, Dimethylglycine dehydrogenase, mitochondrial (Q63342; experimental; PMID:2417560, PMID:24858690)
- Mus musculus (Mouse): Dmgdh, Dimethylglycine dehydrogenase, mitochondrial (Q9DBT9; by similarity)

Literature: PMID:6163777, PMID:15358367, PMID:27486859, PMID:13716069, PMID:18423846, PMID:24858690, PMID:2417560, PMID:13895406, PMID:6163778
